Transport systems of one family in the Transporter Classification Database (Pore-Forming Toxins (Proteins and Peptides)).

Enterotoxin type S of 257 aas and 1 N-terminal TMS.
Example: Enterotoxin type S of Staphylococcus aureus
Substrates: molecule
Protein: WP_001109734.1 - staphylococcal enterotoxin type S - Staphylococcus aureus - 1 TMS

Enterotoxin OB of 258 aas and 1 N-terminal TMS.
Example: Enterotoxin OB of Staphylococcus pseudintermedius
Substrates: molecule
Protein: WP_199274789.1 - exotoxin OB-fold domain-containing protein - Staphylococcus pseudintermedius - 1 TMS

Exotoxin beta-grasp domain-containing protein of 275 aas and 1 N-terminal TMS of Staphylococcus aureus.
Example: Exotoxin β-grasp of Staphylococcus aureus.
Substrates: molecule
Protein: WP_262515522.1 - exotoxin beta-grasp domain-containing protein - Staphylococcus aureus - 1 TMS

Staphylococcal enterotoxin type K of 246 aas and 1 N-terminal TMS.
Example: Enterotoxin K of Staphylococcus aureus
Protein: WP_303261895.1 - staphylococcal enterotoxin type K - Staphylococcus aureus - 1 TMS

Protein: UON14509.1

Protein: AAT87331.1

The entry described above is The Staphylococcus Pyogenic Enterotoxin (SPE) Family (TC 1.C.128).